Hypoxia‐inducible factors: coupling glucose metabolism and redox regulation with induction of the breast cancer stem cell phenotype
Hypoxia‐inducible factors: coupling glucose metabolism and redox regulation with induction of the breast cancer stem cell phenotype. Gregg L Semenza. EMBO J. 2017 Feb 1;36(3):252-259. PMC5286373, F3

The serine synthesis pathway converts 3PG to serine (Ser) through the activity of PHGDH, phosphoserine aminotransferase 1 (PSAT1), and phosphoserine phosphatase (PSPH). Ser is a substrate for mitochondrial one‐carbon metabolism, which generates NADPH while converting Ser + tetrahydrofolate (THF) into glycine (Gly) + THF + formate through the activity of serine hydroxymethyl transferase 2 (SHMT2), methylene‐THF dehydrogenase (MTHFD) 2, and MTHFD1L. Glu, glutamate; α‐KG, α‐ketoglutarate.

Candidate Homo sapiens genes, from OCR of the figure and alias matching: PSPH, PHGDH, PSAT1, MTHFD1L, SHMT2, MTHFD2
